cep131 (ZFIN:ZDB-GENE-090508-16)
Organism: Danio rerio
Type: Gene Ontology causal activity model

Annotated activities:
- cep131 acts causally upstream of or within epithelial cilium movement involved in determination of left/right asymmetry [PMID 19254375]
- cep131 acts causally upstream of or within cilium assembly [PMID 19254375]